Organism: Arabidopsis thaliana
Source: ATRM (Arabidopsis Transcriptional Regulatory Map)

Activated targets (11):
- LEA14 (AT1G01470), Late embryogenesis abundant protein: PMID 17030801
- F6D8.9 (AT1G52690), Late embryogenesis abundant protein (LEA) family protein: PMID 18552202
- T3K9.4 (AT2G41190), Transmembrane amino acid transporter family protein: PMID 18552202
- COR15A (AT2G42540), cold-regulated 15a: PMID 17030801
- HSP70 (AT3G12580), heat shock protein 70: PMID 17030801
- AT3G17520, Late embryogenesis abundant protein (LEA) family protein: PMID 17030801
- LTI30 (AT3G50970), dehydrin family protein: PMID 18088305, 17030801
- AT4G33720, CAP (Cysteine-rich secretory proteins, Antigen 5, and Pathogenesis-related 1 protein) superfamily protein: PMID 18552202
- LTI65 (AT5G52300), CAP160 protein: PMID 18552202
- LTI78 (AT5G52310), low-temperature-responsive protein 78 (LTI78) / desiccation-responsive protein 29A (RD29A): PMID 9707537, 17030801, 12694590, 11549764
- HSP18.2 (AT5G59720), heat shock protein 18.2: PMID 17030801

Regulon: DREB2A regulon
Regulator gene: AT5G05410, DRE-binding protein 2A
